A novel synthetic pathway for glutarate production in E
Engineering Escherichia coli for Glutarate Production as the C5 Platform Backbone. Mei Zhao, et al. Appl Environ Microbiol. 2018 Aug 15;84(16):e00814-18. PMC6070760, F1

A novel synthetic pathway for glutarate production in E. coli. The reverse adipate degradation pathway (RADP) includes five steps in Thermobifida fusca: β-ketothiolase (Tfu_0875), 3-hydroxyacyl-CoA dehydrogenase (Tfu_2399), 3-hydroxyadipyl-CoA dehydrogenase (Tfu_0067), 5-carboxy-2-pentenoyl-CoA reductase (Tfu_1647), and adipyl-CoA synthetase (Tfu_2576-7). The arcA, ldhA, atoB, sucD, and pflB genes were deleted using the CRISPR/Cas9 system. A rough arrow represents genes or enzymes subject to overexpression, “X” represents those deleted, and the “⊥” symbol represents suppression. Solid arrows indicate single steps, three arrows indicate multiple steps, and dashed arrows indicate that a step does not exist in E. coli. ldhA, l-lactate dehydrogenase; atoB, acetyl-CoA C-acetyltransferase; arcA, aerobic respiration control protein; pflB, formate C-acetyltransferase 1; TCA, tricarboxylic acid cycle; EMP, the glycolysis pathway; OAA, oxaloacetate; PEP, phosphoenolpyruvate; PYR, pyruvate; SuccCoA, succinyl-CoA; ACP, acyl carrier protein.
